# Shelterin complex
Type: complex
Organism: Homo sapiens
Identifier: SIGNOR-C306
Members: TERF1, TERF2, TINF2, TERF2IP, POT1/ACD

Targets:
1. Shelterin complex (complex) up-regulates Telomere_maintenance (phenotype) (indirect). PMID 33015044
2. Shelterin complex (complex) down-regulates the activity of ATM by binding. PMID 18680434